Ankrah2021 - Genome scale metabolic model of Drosophila gut microbe Acetobacter pomorum (BioModels MODEL2002040003): Cysteine and methionine metabolism
Organism: Acetobacter pomorum
8 reactions and 7 genes.

- L-Cysteine + H2O => Hydrogen sulfide + Ammonium + Pyruvate in the cytoplasm. Cysteine Desulfhydrase (EC 4.4.1.1), encoded by ApDm4_0623.
- S-Adenosyl-L-homocysteine + H2O <=> Adenosine + L-Homocysteine in the cytoplasm. AHC (EC 3.3.1.1), encoded by ApDm4_2546.
- 5-Methylthioadenosine + Phosphate => 5-Methylthio-5-deoxy-D-ribose 1-phosphate + Adenine in the cytoplasm. 5  methylthioadenosine phosphorylase (EC 2.4.2.28), encoded by ApDm4_2503.
- 5-Methylthio-5-deoxy-D-ribose 1-phosphate => 5-Methylthio-5-deoxy-D-ribulose 1-phosphate in the cytoplasm. 5-methylthioribose-1-phosphate isomerase (EC 5.3.1.23), encoded by ApDm4_1452.
- 5-Methylthio-5-deoxy-D-ribulose 1-phosphate => H2O + 2-Hydroxy-3-keto-5-methylthiopentenyl-1-phosphate in the cytoplasm. 5-Methylthio-5-deoxy-D-ribulose 1-phosphate dehydratase (EC 4.2.1.109), encoded by ApDm4_2581.
- 2-Hydroxy-3-keto-5-methylthiopentenyl-1-phosphate (hkmpp_c) <=> 2-Hydroxy-3-keto-5-methylthiopentenyl-1-phosphate (hkmppv_c) in the cytoplasm. HKMPPI (EC 3.1.3.77), encoded by ApDm4_2579.
- H2O + 2-Hydroxy-3-keto-5-methylthiopentenyl-1-phosphate => 1,2-Dihydroxy-5-(methylthio)pent-1-en-3-one + Phosphate in the cytoplasm. DKMPPD3 (EC 3.1.3.77), encoded by ApDm4_2579.
- 1,2-Dihydroxy-5-(methylthio)pent-1-en-3-one + O2 => 4-Methylthio-2-oxobutanoate + Formate + H+ in the cytoplasm. 2 3 diketo 5 methylthio 1 phosphopentane degradation reaction (EC 1.13.11.54), encoded by ApDm4_2580.

Genes: ApDm4_0623, ApDm4_2546, ApDm4_2503, ApDm4_1452, ApDm4_2581, ApDm4_2579, ApDm4_2580